EC 2.7.8.27: sphingomyelin synthase (BRENDA) (part 2 of 3)
Function in Homo sapiens: physiological function (isoforms SMS1 and SMS2 are key factors in the control of sphingomyelin and 1,2-diacyl-sn-glycerol levels within the cell and thus influence apoptosis) [Ding 2008]; physiological function (the Sms1 gene is a downstream target of Bcr-abl, involved in sustaining cell proliferation of Bcr-abl-positive cells) [Burns 2013]; physiological function (isoform SMS2 over-expression is probably associated with increased expression of aortic inflammatory biomarkers, as well as decreased numbers of CD34/kinase-insert domain-positive cells, circulating angiogenic cells and colony-forming units in circulation. Therefore, SMS2 over-expression might correlate with endothelial dysfunction and aggravate atherosclerotic plaque instability in ApoE knockout mice) [Zhao 2012]; malfunction (inhibition of sphingomyelin synthase activity profoundly impairs the killing ability of neutrophils against Cryptococcus neoformans by preventing the extracellular release of an antifungal factors) [Qureshi 2010]; physiological function (the enzyme plays a key role in the regulation of the killing activity of neutrophils against Cryptococcus neoformans through a diacylglycerol-protein kinase D dependent mechanism) [Qureshi 2010]; malfunction (down-regulation of isoform SMS1 and SMS2 reduces the localization of the DAG-binding protein, protein kinase D to the Golgi) [Subathra 2011]; physiological function (isoform SMS1 and SMS2 are capable of regulating trans golgi network-mediated protein trafficking and secretion. Both isoform activities are critical to retain the correct morphology of both cis-Golgi and trans golgi network) [Subathra 2011]; minimal mathematical model for the sphingomyelin synthase 1 (SMS1) driven conversion of ceramide to sphingomyelin based on chemical reaction kinetics, modeling sphingomyelin synthase 1 driven reaction at the Golgi apparatus can explain data by inclusion of a positive feedback mechanism, this model is not able to qualitatively reproduce experimental measurements on lipid compositions after altering SMS1 activity, overview [Thomaseth 2013]; physiological function (role of SMSs in vesicular trafficking from the Golgi to the plasma membrane) [Thomaseth 2013]; malfunction (inhibition of SGMS activity by siRNA transient transfection or by tricyclodecan-9-yl-xanthogenate (D609) significantly reduces the level of amyloid-beta peptide in a dose and time dependent manner. The decrease in amyloid-beta peptide level occurs without changes in amyloid precursor protein expression or cell viability) [Hsiao 2013]
Function in Homo sapiens: physiological function (enzyme SGMS activity impacts on amyloid precursor protein processing to produce amyloid-beta peptide and it seems to be a contributing factor in amyloid-beta peptide pathology associated with Alzheimer's disease. SGMS1 activity regulates amyloid precursor protein processing and not production) [Hsiao 2013]; physiological function (SGMS2 overexpression may promote endothelial cell dysfunction by activating the Wnt/beta-catenin signaling pathway. SGMS2 overexpression promotes apoptosis and macrophage adhesion of H2O2-induced endothelial cells, thereby increasing the expression of beta-catenin. SGMS inhibitor Dy105 may inhibit the evolution of oxidative stress-induced dysfunction) [Zhang 2018]; physiological function (inhibition of SMS2 activity decreases sperm motility and penetration ability into methylcellulose, but has no influence on capacitation and acrosome reaction, or on intracellular Ca2+ concentration compared to IgG-treated control groups. The phosphorylation level of Akt is decreased, whereas the phosphorylation of ERK and cleaved-caspase 3 levels are significantly increased by SGMS2 inhibition) [Li 2020]
Expression in Homo sapiens: down-regulated (enzyme inhibition or down-regulation of SMS1 expression by siRNA selectively inhibits the proliferation of Bcr-abl-positive cells) [Burns 2013]; up-regulated (isoform SMS1 is highly elevated (approximately 10fold) in K-562 chronic myelogenous leukemia cells) [Burns 2013]
Localisation in Homo sapiens: Golgi apparatus [Huitema 2004, Thomaseth 2013]; plasma membrane [Huitema 2004, Villani 2008, Li 2007, Tani 2009]; Golgi trans face [Tafesse 2006]; plasma membrane (SMS2, predominantly) [Hailemariam 2008]; Golgi membrane (isozyme SMS1) [Separovic 2007, Tafesse 2007]; Golgi membrane [Villani 2008]; Golgi apparatus (isozyme SMS1) [Yeang 2008]; Golgi apparatus (isozyme SMS2) [Yeang 2008]; plasma membrane (isozyme SMS2) [Yeang 2008, Tafesse 2007]; immunohistochemical localization study [Tafesse 2007]; perinuclear space (a small portion of SMS2 is found in the perinuclear region) [Tafesse 2007]; membrane [Chen 2013, Thomaseth 2013]; Golgi apparatus (isoform SMS1) [Yeang 2011]; Golgi apparatus (isoform SMS1 and SMS2) [Subathra 2011]; plasma membrane (isoform SMS2) [Subathra 2011]; trans-Golgi network [Li 2015, Thomaseth 2013]
Source tissue in Homo sapiens: NCI-H441 cell [Vivekananda 2001]; WM-115 cell [Albi 2005]; brain [Huitema 2004]; heart [Huitema 2004]; kidney [Huitema 2004]; liver [Huitema 2004]; muscle [Huitema 2004]; stomach [Huitema 2004]; U-937 cell [Meng 2004]; WI-38 cell (normal and SV40-transformed cells. Increased sphingomyelin synthase activity, possibly due to a plasma-membrane related form of the enzyme, is associated with the SV40-transformed phenotype) [Luberto 1998]; HEK-293 cell [Hailemariam 2008, Li 2007, Tani 2009]; JURKAT cell (clone E6-1) [Separovic 2007, Separovic 2008]; HeLa cell [Villani 2008, Vacaru 2009, Ternes 2009, Thomaseth 2013]; Hep-G2 cell [Li 2007, Hu 2013]; Huh-7 cell (a hepatoma cell line) [Li 2007]; T-lymphocyte [Jin 2008]; Caco-2 cell (isozymes SMS1 and SMS2) [Tafesse 2007]; HeLa cell (SMS1 represents a major whereas SMS2 represents a minor SM-synthase activity in HeLa cells) [Tafesse 2007]; Hep-G2 cell (isozymes SMS1 and SMS2) [Tafesse 2007]; chronic myeloid leukemia cell [Burns 2013]; HL-60 cell [Burns 2013, Qureshi 2010]; K-562 cell [Burns 2013]; neutrophil [Qureshi 2010]; 1321-N1 cell [Barcelo-Coblijn 2011]; A-549 cell [Barcelo-Coblijn 2011]; JURKAT cell [Barcelo-Coblijn 2011]; MRC-5 cell [Barcelo-Coblijn 2011]; SF-767 cell [Barcelo-Coblijn 2011]; U-118MG cell [Barcelo-Coblijn 2011, Piotto 2014]; glioma cell [Piotto 2014]; macrophage (SMS1 is the major SMS) [Li 2015]; SMS isoform SMS1 is expressed ubiquitously in all the tested tissues [Li 2015]; brain (the enzyme SGMS1 expression, but not SGMS2 expression, is significantly elevated in the hippocampus of Alzheimer's disease brains, but not in the cerebellum) [Hsiao 2013]; cerebellum [Hsiao 2013]; hippocampus [Hsiao 2013]; HUVEC cell [Zhang 2018]; semen (SMS2 mRNA levels are decreased by about 80.67, and protein levels are reduced to approximately 71.33 % in asthenospermia compared to normozoospermia) [Li 2020]; testis [Li 2020]
Post-translational modification in Homo sapiens: side-chain modification (SMS2 is palmitoylated at cysteine residues via thioester bonds in the COOH-terminal cytoplasmic tail, SMS1 is not palmitoylated) [Tani 2009]
Variants in Homo sapiens: sphingomyelin synthase 2 deficiency, due to siRNA treatment of HEK-293 cells, attenuates NFkappaB activation, it impairs TNF receptor 1 recruitment tolipid rafts and TLR4-MD2 complex recruitment to plasma membrane [Hailemariam 2008]; overexpression of SMS1 in Jurkat cells leads to suppression of the production of dihydroceramides and dihydrosphingosine, and ceramide [Separovic 2007]; downregulation of SMS1 or SMS2 by siRNA oligonucleotides targeting SMS1 or SMS2 in HeLA cells reduces de novo synthesis of sphingomyelin, overview [Villani 2008]; downregulation of SMS in Huh7 cells by expression of siRNA, overview [Li 2007]; H285A (site-directed mutagenesis, inactive mutant with wild-type localization pattern, overview. The point mutation only influences SMS2 catalytic activity but not the enzyme topology) [Yeang 2008]; H328A (site-directed mutagenesis, inactive mutant with wild-type localization pattern, overview. The point mutation only influences SMS2 catalytic activity but not the enzyme topology) [Yeang 2008]; H332A (site-directed mutagenesis, inactive mutant with wild-type localization pattern, overview. The point mutation only influences SMS2 catalytic activity but not the enzyme topology) [Yeang 2008]; S273A (site-directed mutagenesis, inactive mutant with wild-type localization pattern, overview. The point mutation only influences SMS2 catalytic activity but not the enzyme topology) [Yeang 2008]; S283A (site-directed mutagenesis, inactive mutant with wild-type localization pattern, overview. The point mutation only influences SMS2 catalytic activity but not the enzyme topology) [Yeang 2008]; overexpression of SMS1 is accompanied by attenuated ceramide response and apoptotic resistance after photodamage with the photosensitizer Pc 4, while suppression of SMS1 by small interference RNA is associated with enhanced ceramide production and apoptosis after photodamage, overview [Separovic 2008]; knockout of SMS1 in T-cells by transfection of SMS1-short-interfering RNA into Jurkat T cells, impaired TCR signaling through dysfunction of lipid rafts in SMS1-knockdown T cells, overview. CD3-induced tyrosine phosphorylation and association of linker for activation of T cell with ZAP-70 and Grb2 and phosphorylation of protein kinase C are also severely impaired in Jurkat-SMS1/kd cells [Jin 2008]; endogenous SMS2 expression in HeLa cells is reduced by about 80% after treatment with SMS2 siRNA, but is unaffected after treatment with lamin A or SMS1 siRNAs. Impact of SMS1 and SMS2 depletion on the lipid composition of HeLa cells, overview [Tafesse 2007]
Variants in Homo sapiens: construction of an SMS1 interference vector, enzyme silencing by shRNA in Hep-G2 cells leading a downregulation rate of 45% and reduced enzyme activity of 56% [Hu 2013]; construction of an SMS2 interference vector, enzyme silencing by shRNA in Hep-G2 cells leading to a downregulation rate of 67% and reduced enzyme activity of 63% [Hu 2013]
Subunits in Homo sapiens: SMS isozyme domain structure and active site comformation, tertiary structure model by homology modeling, overview [Yeang 2008]; x * 54000, SDS-PAGE [Chen 2013]
Molecular weight in Homo sapiens: 54000 Da (x * 54000, SDS-PAGE) [Chen 2013]
pH optimum in Homo sapiens: 7.4 (assay at) [Li 2007, Yeang 2008, Jin 2008, Tafesse 2007, Li 2015]
Temperature optimum in Homo sapiens: 37 °C (assay at) [Li 2007, Yeang 2008, Separovic 2008, Jin 2008, Tafesse 2007, Li 2015]
Cloning in Homo sapiens: expression in mouse lymphoid cell line [Tafesse 2006]; stable overexpression of SMS1 in Jurkat cells leading to a 3.8fold increase in SMS activity [Separovic 2007]; overexpression of FLAG-tagged SMS1 or FLAG-tagged SMS2 in HeLa cells enhances de novo synthesis of sphingomyelin. expression of SMS1 and SMS2 viaSV40-transformation of WI38 fibroblasts, subcellular localization study, overview [Villani 2008]; SMS1 and SMS2 expression levels, quatitative determination by Real-time PCT analysis, overview [Li 2007]; transient expression of Flag-tagged wild-type SMS2 and mutants in HeLa cells [Yeang 2008]; gene SMS1, expression in Jurkat cells, expression levels, overview [Jin 2008]; expression analysis of isozymes SMS1 and SMS2 by RT-PCR, recombinant overexpression of isozymes SMS1 and SMS2 in HeLa cells [Tafesse 2007]; expressed in Chinese hamster ovary cells [Ding 2008]; expressed in in Sf9 insect cells [Chen 2013]; expressed in Mus musculus (ApoE knockout mice) [Zhao 2012]; expressed in HeLa cells [Yeang 2011]; gene SGMS1, recombinnat overexpression of isozyme SMS1 in HeLa cells [Li 2015]; expression in FreeStyle293 cells [Yukawa 2020]; expression in FreeStyle 293 cells [Adachi 2017]
Application in Homo sapiens: medicine (sphingomyelin synthase is a potential target for tricyclodecan-9-yl-xanthogenate (D609) and inhibition of sphingomyelin synthase may contribute to D609-induced cell death via modulation of the cellular levels of ceramide and diacylglycerol) [Meng 2004]; drug development (SMS is a target for drug design) [Yeang 2008]; drug development (enzyme SMS1 is a drug target for the treatment of atherosclerosis) [Li 2015]; analysis (development of a high-throughput screening assay) [Adachi 2017]
Names used in Homo sapiens: PC:ceramide phosphocholinetransferase [Vivekananda 2001]; sphingomyelin-synthase [Albi 2005]; PC:ceramide cholinephosphotransferase [Huitema 2004]; phosphatidylcholine:ceramide cholinephosphotransferase 2 [Huitema 2004]; SMS1 [Huitema 2004, Yamaoka 2004, Tafesse 2006, Separovic 2007, Villani 2008, Li 2007, Yeang 2008, Separovic 2008, Jin 2008, Tafesse 2007, Vacaru 2009, Ternes 2009, Burns 2013, Li 2015, Hu 2013, Thomaseth 2013]; SMS2 [Huitema 2004, Tafesse 2006, Hailemariam 2008, Villani 2008, Li 2007, Yeang 2008, Tafesse 2007, Ternes 2009, Zhao 2012, Hu 2013, Li 2019]; sphingomyelin synthase 2 [Hailemariam 2008, Tani 2009, Ternes 2009, Zhao 2012, Hu 2013]; sphingomyelin synthase 1 [Separovic 2007, Separovic 2008, Jin 2008, Burns 2013, Yeang 2011, Hu 2013, Thomaseth 2013]; SM synthase [Tafesse 2007]; SMS1 (isoform) [Tani 2009, Ding 2008, Chen 2013, Yeang 2011, Subathra 2011]; SMS2 (isoform) [Tani 2009, Ding 2008, Chen 2013, Subathra 2011]; SMS1-related enzyme [Vacaru 2009]; SMSr [Vacaru 2009]; sphingomyelin synthase-related protein [Vacaru 2009]; SMS [Barcelo-Coblijn 2011, Piotto 2014]; phosphatidylcholine:ceramide cholinephosphotransferase 1 [Li 2015, Hsiao 2013]; SGMS1 [Li 2015, Hsiao 2013, Adachi 2017]; SGMS [Hsiao 2013]; Sgms2 [Adachi 2017, Li 2019, Gong 2016]

Protein in Mus musculus: studied in [Albi 2005, Liu 2009a, Liu 2009b, Kidani 2012, Asano 2012, Deng 2012]; Sgms1 (Q8VCQ6) [Huitema 2004, Yang 2006]; the mouse SMS1 gene is subject to alternative splicing and gives rise to full-length SMS1 as well as two truncated proteins that contain the N-terminal SAM domain and the first two of the six transmembrane domains [Tafesse 2006]; Sgms1 (Q8VCQ6), Sgms2 (Q9D4B1) [Dong 2006]; isozyme SMS2 [Hailemariam 2008]; isozyme SMS1 [Van der luit 2007]; isozymes SMS1 and SMS2 [Tafesse 2007]; Sgms2 (Q9D4B1) (isoform SMS2) [Yeang 2011]; Sgms2 (Q9D4B1) [Sugimoto 2016, Hu 2016]; Sgms2 (Q9D4B1) (SMS2) [Huang 2014]; Sgms2 (Q9D4B1) (isoform SGMS2) [Sakamoto 2017, Yukawa 2020]; Sgms1 (Q8VCQ6) (isoform SGMS1) [Wittmann 2016]
Natural substrates and products in Mus musculus: SMS1 not only suppresses the effects of Bax overexpression, but it also blocks the deleterious effects of a number of other stresses, including hydrogen peroxide, osmotic stress, elevated temperature and exogenously supplied sphingolipids. Sphingomyelin synthase 1 likely prevents cell death by counteracting stress-mediated accumulation of endogenous sphingolipids [Yang 2006]; SMS2 regulates sphingomyelin levels in plasma membrane and lipid rafts and has a potential to regulate NFkappaB activation, via multiple mechanisms, overview [Hailemariam 2008]; SMS1 is located in the Golgi apparatus, where its two enzymatic products, sphingomyelin and diacylglycerol, play an important role in new lipid raft formation and secretory vesicle formation at the trans-Golgi network for transport to the plasma membrane, sphingomyelin synthesis through SMS1 depends on cholesterol homeostasis. S49AR cells are unable to synthesize sphingomyelin due to downregulated SMS1 expression [Van der luit 2007]; ceramide + phosphatidylcholine -> sphingomyelin + 1,2-diacyl-sn-glycerol [Liu 2009b]; a ceramide + a phosphatidylcholine -> a sphingomyelin + a 1,2-diacyl-sn-glycerol [Sugimoto 2016, Huang 2014]; 6-((N-(7-nitrobenz-2-oxa-1,3-diazol-4-yl)amino)hexanoyl)-sphingosine + 1,2-dimyristoyl-sn-glycero-3-phosphocholine -> N-(N-(7-nitro-2,1,3-benzoxadiazol-4-yl)-epsilon-aminohexanoyl)sphingosylphosphorylcholine + ? [Deng 2012]
Substrates and products in Mus musculus: 6-((N-(7-nitrobenz-2-oxa-1,3-diazol-4-yl)amino)hexanoyl)sphingosine + phosphatidylcholine -> N-hexanoyl-4-nitrobenz-2-oxa-1,3-diazole-sphingomyelin + 1,2-diacylglycerol [Dong 2006]; N-lauroyl-D-erythro-sphingosylphosphorylcholine + N-(6-[(7-nitro-benz-2-oxa-1,3-diazo-4-yl)amino]caproyl)-ceramide -> ? (i.e. lauroyl sphingomyelin and C6-NBD-ceramide) [Van der luit 2007]; phosphatidylcholine + C6-ceramide -> C6-sphingomyelin + 1,2-diacyl-sn-glycerol [Asano 2012]; phosphatidylcholine + ceramide -> sphingomyelin + 1,2-diacyl-sn-glycerol [Yeang 2011]; development of a HPLC-FLD method for real-time monitoring of relative SMS activity based on the measurement of 6-((N-(7-nitrobenz-2-oxa-1.3-diazol-4-yl)amino)hexanoyl)-sphingosine (C6-NBD-Cer) and 6-((N-(7-nitro-2-1,3-benzoxadiazol-4-yl)amino)hexanoyl)-sphingosine-1-phosphocholine (C6-NBDCerPCho) in plasma, which is then used to assess the SMS inhibitory activity of D2 in vivo, kinetics, overview [Huang 2014]; N-(6-((7-nitrobenz-2-oxa-1.3-diazol-4-yl)amino)hexanoyl)-sphingosine + a phosphatidylcholine -> N-(6-((7-nitro-2-1,3-benzoxadiazol-4-yl)amino)hexanoyl)-sphingosine-1-phosphocholine + a 1,2-diacyl-sn-glycerol (i.e. C6-NBD-ceramide; product: i.e. C6-NBD-sphingomyelin or C6-NBDCerPCho) [Huang 2014]
Metals and ions in Mus musculus: Mn2+ (3 mM used in assay conditions) [Deng 2012]
Inhibitors (-) in Mus musculus: disturbance of cholesterol homoeostasis by 3-beta-[2-(diethylamino)-ethoxy]androst-5-en-17-one, i.e. U18666A, indirectly inhibits sphingomyelin biosynthesis, overview [Van der luit 2007]; tricyclodecan-9-yl-xanthogenate (i.e. D609) [Van der luit 2007, Huang 2014]; 2-(2-(benzyloxy)phenyl)-2-(phenylamino) acetonitrile (i.e. D2, development of a HPLC-FLD method for real-time monitoring of relative SMS activity based on the measurement of C6-NBD-Cer and C6-NBDCerPCho in plasma, which is then used to assess the SMS inhibitory activity of D2 in vivo, overview) [Huang 2014]; D609 (i.e. potassium tricyclo[5.2.1.0(2,6)]-decan-8-yl dithiocarbonate) [Deng 2012]; 1-methylcyclopropyl 4-(3-((3-((3,5-bis(trifluoromethyl)benzyl)(methyl)carbamoyl)-1-methyl-2-oxo-1,2-dihydro-1,8-naphthyridin-4-yl)oxy)propyl)piperidine-1-carboxylate [Yukawa 2020]; 1-methylcyclopropyl 4-(3-((3-((3-methoxy-5-(trifluoromethyl)benzyl)(methyl)carbamoyl)-1-methyl-2-oxo-1,2-dihydro-1,8-naphthyridin-4-yl)oxy)propyl)piperidine-1-carboxylate [Yukawa 2020]; 4-(3-((3-((3,5-bis(trifluoromethyl)benzyl)(methyl)carbamoyl)-1-methyl-2-oxo-1,2-dihydroquinolin-4-yl)oxy)propyl)piperidine-1-carboxylate [Yukawa 2020]; 4-(3-(benzyloxy)pyrrolidin-1-yl)-N-(3,5-bis(trifluoromethyl)benzyl)-N,1-dimethyl-2-oxo-1,2-dihydroquinoline-3-carboxamide [Yukawa 2020]; N-(3,5-bis(trifluoromethyl)benzyl)-N,1-dimethyl-2-oxo-4-(4,4,4-trifluorobutoxy)-1,2-dihydroquinoline-3-carboxamide [Yukawa 2020]; tert-butyl 4-(3-((3-((3,5-dimethoxybenzyl)(methyl)carbamoyl)-1-methyl-2-oxo-1,2-dihydro-1,8-naphthyridin-4-yl)oxy)propyl)piperidine-1-carboxylate [Yukawa 2020]; tert-butyl 4-(3-((3-((3,5-dimethoxybenzyl)(methyl)carbamoyl)-1-methyl-2-oxo-1,2-dihydroquinolin-4-yl)oxy)propyl)piperidine-1-carboxylate [Yukawa 2020]
IC50 in Mus musculus: 0.0135 mM for 2-(2-(benzyloxy)phenyl)-2-(phenylamino) acetonitrile (SMS2, pH and temperature not specified in the publication) [Huang 2014]; 0.0245 mM for 2-(2-(benzyloxy)phenyl)-2-(phenylamino) acetonitrile (SMS in liver homogenate, pH and temperature not specified in the publication) [Huang 2014]; 0.4027 mM for tricyclodecan-9-yl-xanthogenate (pH and temperature not specified in the publication) [Huang 2014]; 0.0000022 mM for 1-methylcyclopropyl 4-(3-((3-((3-methoxy-5-(trifluoromethyl)benzyl)(methyl)carbamoyl)-1-methyl-2-oxo-1,2-dihydro-1,8-naphthyridin-4-yl)oxy)propyl)piperidine-1-carboxylate (pH 7.5, 23°C) [Yukawa 2020]; 0.000003 mM for 1-methylcyclopropyl 4-(3-((3-((3,5-bis(trifluoromethyl)benzyl)(methyl)carbamoyl)-1-methyl-2-oxo-1,2-dihydro-1,8-naphthyridin-4-yl)oxy)propyl)piperidine-1-carboxylate (pH 7.5, 23°C) [Yukawa 2020]; 0.0000077 mM for 4-(3-((3-((3,5-bis(trifluoromethyl)benzyl)(methyl)carbamoyl)-1-methyl-2-oxo-1,2-dihydroquinolin-4-yl)oxy)propyl)piperidine-1-carboxylate (pH 7.5, 23°C) [Yukawa 2020]; 0.000019 mM for tert-butyl 4-(3-((3-((3,5-dimethoxybenzyl)(methyl)carbamoyl)-1-methyl-2-oxo-1,2-dihydroquinolin-4-yl)oxy)propyl)piperidine-1-carboxylate (pH 7.5, 23°C) [Yukawa 2020]; 0.000032 mM for tert-butyl 4-(3-((3-((3,5-dimethoxybenzyl)(methyl)carbamoyl)-1-methyl-2-oxo-1,2-dihydro-1,8-naphthyridin-4-yl)oxy)propyl)piperidine-1-carboxylate (pH 7.5, 23°C) [Yukawa 2020]; 0.00024 mM for N-(3,5-bis(trifluoromethyl)benzyl)-N,1-dimethyl-2-oxo-4-(4,4,4-trifluorobutoxy)-1,2-dihydroquinoline-3-carboxamide (pH 7.5, 23°C) [Yukawa 2020]; 0.00066 mM for 4-(3-(benzyloxy)pyrrolidin-1-yl)-N-(3,5-bis(trifluoromethyl)benzyl)-N,1-dimethyl-2-oxo-1,2-dihydroquinoline-3-carboxamide (pH 7.5, 23°C) [Yukawa 2020]
KM in Mus musculus: 0.00749 mM for 6-((N-(7-nitrobenz-2-oxa-1,3-diazol-4-yl)amino)hexanoyl)-sphingosine (at pH 7.4 and 37°C) [Deng 2012]
Function in Mus musculus: malfunction (SMS2 deficiency causes significant induction of cholesterol efflux in vitro and in vivo, SMS2 deficiency in the macrophages reduces atherosclerosis in mice) [Liu 2009b]; physiological function (isoform SMS2, rather than isoform SMS1, is the major enzyme that is important for sphingomyelin synthesis in the long neurites and the growth cone) [Kidani 2012]; malfunction (sphingomyelin synthase (SMS) deficiency promotes cell migration through a CXCL12/CXCR4-dependent signaling pathway involving extracellular signal-regulated kinase activation. In addition, SMS1/SMS2 double-knockout cells have heightened sensitivity to CXCL12. SMS deficiency facilitates relocalization of CXCR4 to lipid rafts, which form platforms for the regulation and transduction of receptor-mediated signaling. Furthermore, SMS deficiency potentiates CXCR4 dimerization, which is required for signal transduction) [Asano 2012]; physiological function (sphingomyelin synthase-generated sphingomyelin is involed in the regulation of cell migration) [Asano 2012]; malfunction (glucose kinetics study using the radiolabeled glucose analog 18F-2-fluoro-2-deoxy-D-glucose (18F-FDG), in wild-type (WT) and SMS2 knockout (KO) mice: insulin signaling is enhanced in the liver, white adipose tissue and skeletal muscle of SMS2 KO mice compared with those of wild-type mice. In addition, compared with in wild-type mice, blood clearance of 18F-FDG is accelerated in SMS2 KO mice when they are fed either a normal or a high fat diet. 18F-FDG uptake is also increased in insulin-targeted tissues such as skeletal muscle in the SMS2 KO mice, whereas skeletal muscle sphingolipid content is not clearly affected. Plasma levels of very long-chain fatty acid (VLCFA)-containing ceramides are markedly increased in SMS2 KO mice compared with in wild-type mice. Genetic inhibition of SMS2 elevates glucose clearance through activation of glucose uptake into insulin-targeted tissues such as skeletal muscle by a mechanism independent of hepatic SMS2. This occurs, at least in part, via indirect mechanisms such as elevation of VLCFA-containing ceramides) [Sugimoto 2016]; physiological function (role of sphingomyelin synthase 2 in glucose metabolism in whole-body and peripheral tissues in mice) [Sugimoto 2016]; metabolism (sphingomyelin synthase (SMS) is the last key enzyme in the sphingosine-1-phosphocholine synthesis process) [Huang 2014]; physiological function (sphingomyelin synthase (SMS) is a key enzyme in the synthesis of sphingomyelin. Effect of SMS on the inflammatory pathway involving nuclear factor (NF)kappaB induced by lipopolysaccharide is analyzed in an ALI mouse model, overview. Compared with the control group, the mRNA and protein levels of CD14 are significantly increased, and the activity of SMS and expression of SMS2 are significantly upregulated in the model group. The expression of SMS2 may affect the induction of the NFkappaB pathway by LPS through CD14) [Hu 2016]

References:
[Vivekananda 2001] Vivekananda, J.; Smith, D.; King, R.J. Sphingomyelin metabolites inhibit sphingomyelin synthase and CTP:phosphocholine cytidylyltransferase (2001), Am. J. Physiol., 281, L98-L107.
[Albi 2005] Albi, E.; La Porta, C.A.; Cataldi, S.; Magni, M.V. Nuclear sphingomyelin-synthase and protein kinase C delta in melanoma cells (2005), Arch. Biochem. Biophys., 438, 156-161.
[Huitema 2004] Huitema, K.; van den Dikkenberg, J.; Brouwers, J.F.H.M.; Holthuis, J.C.M. Identification of a family of animal sphingomyelin synthases (2004), EMBO J., 23, 33-44.
[Meng 2004] Meng, A.; Luberto, C.; Meier, P.; Bai, A.; Yang, X.; Hannun, Y.A.; Zhou, D. Sphingomyelin synthase as a potential target for D609-induced apoptosis in U937 human monocytic leukemia cells (2004), Exp. Cell Res., 292, 385-392.
[Yang 2006] Yang, Z.; Khoury, C.; Jean-Baptiste, G.; Greenwood, M.T. Identification of mouse sphingomyelin synthase 1 as a suppressor of Bax-mediated cell death in yeast (2006), FEMS Yeast Res., 6, 751-762.
[Luberto 1998] Luberto, C.; Hannun, Y.A. Sphingomyelin synthase, a potential regulator of intracellular levels of ceramide and diacylglycerol during SV40 transformation. Does sphingomyelin synthase account for the putative phosphatidylcholine-specific phospholipase C? (1998), J. Biol. Chem., 273, 14550-14559.
[Yamaoka 2004] Yamaoka, S.; Miyaji, M.; Kitano, T.; Umehara, H.; Okazaki, T. Expression cloning of a human cDNA restoring sphingomyelin synthesis and cell growth in sphingomyelin synthase-defective lymphoid cells (2004), J. Biol. Chem., 279, 18688-18693.
[Tafesse 2006] Tafesse, F.G.; Ternes, P.; Holthuis, J.C. The multigenic sphingomyelin synthase family (2006), J. Biol. Chem., 281, 29421-29425.
[Dong 2006] Dong, J.; Liu, J.; Lou, B.; Li, Z.; Ye, X.; Wu, M.; Jiang, X.C. Adenovirus-mediated overexpression of sphingomyelin synthases 1 and 2 increases the atherogenic potential in mice (2006), J. Lipid Res., 47, 1307-1314.
[Hailemariam 2008] Hailemariam, T.K.; Huan, C.; Liu, J.; Li, Z.; Roman, C.; Kalbfeisch, M.; Bui, H.H.; Peake, D.A.; Kuo, M.; Cao, G.; Wadgaonkar, R.; Jiang, X. Sphingomyelin synthase 2 deficiency attenuates NFkappaB activation (2008), Arterioscler. Thromb. Vasc. Biol., 28, 1519-1526.
[Separovic 2007] Separovic, D.; Hanada, K.; Maitah, M.Y.; Nagy, B.; Hang, I.; Tainsky, M.A.; Kraniak, J.M.; Bielawski, J. Sphingomyelin synthase 1 suppresses ceramide production and apoptosis post-photodamage (2007), Biochem. Biophys. Res. Commun., 358, 196-202.
[Van der luit 2007] Van der luit, A.H.; Budde, M.; Zerp, S.; Caan, W.; Klarenbeek, J.B.; Verheij, M.; van Blitterswijk, W.J. Resistance to alkyl-lysophospholipid-induced apoptosis due to downregulated sphingomyelin synthase 1 expression with consequent sphingomyelin- and cholesterol-deficiency in lipid rafts (2007), Biochem. J., 401, 541-549.
[Villani 2008] Villani, M.; Subathra, M.; Im, Y.B.; Choi, Y.; Signorelli, P.; Del Poeta, M.; Luberto, C. Sphingomyelin synthases regulate production of diacylglycerol at the Golgi (2008), Biochem. J., 414, 31-41.
[Li 2007] Li, Z.; Hailemariam, T.K.; Zhou, H.; Li, Y.; Duckworth, D.C.; Peake, D.A.; Zhang, Y.; Kuo, M.S.; Cao, G.; Jiang, X.C. Inhibition of sphingomyelin synthase (SMS) affects intracellular sphingomyelin accumulation and plasma membrane lipid organization (2007), Biochim. Biophys. Acta, 1771, 1186-1194.
[Yeang 2008] Yeang, C.; Varshney, S.; Wang, R.; Zhang, Y.; Ye, D.; Jiang, X.C. The domain responsible for sphingomyelin synthase (SMS) activity (2008), Biochim. Biophys. Acta, 1781, 610-617.
[Separovic 2008] Separovic, D.; Semaan, L.; Tarca, A.L.; Awad Maitah, M.Y.; Hanada, K.; Bielawski, J.; Villani, M.; Luberto, C. Suppression of sphingomyelin synthase 1 by small interference RNA is associated with enhanced ceramide production and apoptosis after photodamage (2008), Exp. Cell Res., 314, 1860-1868.
[Jin 2008] Jin, Z.X.; Huang, C.R.; Dong, L.; Goda, S.; Kawanami, T.; Sawaki, T.; Sakai, T.; Tong, X.P.; Masaki, Y.; Fukushima, T.; Tanaka, M.; Mimori, T.; Tojo, H.; Bloom, E.T.; Okazaki, T.; Umehara, H. Impaired TCR signaling through dysfunction of lipid rafts in sphingomyelin synthase 1 (SMS1)-knockdown T cells (2008), Int. Immunol., 20, 1427-1437.
[Tafesse 2007] Tafesse, F.G.; Huitema, K.; Hermansson, M.; van der Poel, S.; van den Dikkenberg, J.; Uphoff, A.; Somerharju, P.; Holthuis, J.C. Both sphingomyelin synthases SMS1 and SMS2 are required for sphingomyelin homeostasis and growth in human HeLa cells (2007), J. Biol. Chem., 282, 17537-17547.
[Liu 2009a] Liu, J.; Zhang, H.; Li, Z.; Hailemariam, T.K.; Chakraborty, M.; Jiang, K.; Qiu, D.; Bui, H.H.; Peake, D.A.; Kuo, M.S.; Wadgaonkar, R.; Cao, G.; Jiang, X.C. Sphingomyelin synthase 2 is one of the determinants for plasma and liver sphingomyelin levels in mice (2009), Arterioscler. Thromb. Vasc. Biol., 29, 850-856.
[Tani 2009] Tani, M.; Kuge, O. Sphingomyelin synthase 2 is palmitoylated at the COOH-terminal tail, which is involved in its localization in plasma membranes (2009), Biochem. Biophys. Res. Commun., 381, 328-332.
[Liu 2009b] Liu, J.; Huan, C.; Chakraborty, M.; Zhang, H.; Lu, D.; Kuo, M.S.; Cao, G.; Jiang, X.C. Macrophage sphingomyelin synthase 2 deficiency decreases atherosclerosis in mice (2009), Circ. Res., 105, 295-303.
[Vacaru 2009] Vacaru, A.M.; Tafesse, F.G.; Ternes, P.; Kondylis, V.; Hermansson, M.; Brouwers, J.F.; Somerharju, P.; Rabouille, C.; Holthuis, J.C. Sphingomyelin synthase-related protein SMSr controls ceramide homeostasis in the ER (2009), J. Cell Biol., 185, 1013-1027.
[Ding 2008] Ding, T.; Li, Z.; Hailemariam, T.; Mukherjee, S.; Maxfield, F.; Wu, M.; Jiang, X. SMS overexpression and knockdown: Impact on cellular sphingomyelin and diacylglycerol metabolism, and cell apoptosis (2008), J. Lipid Res., 49, 376-385.
[Ternes 2009] Ternes, P.; Brouwers, J.F.; van den Dikkenberg, J.; Holthuis, J.C. Sphingomyelin synthase SMS2 displays dual activity as ceramide phosphoethanolamine synthase (2009), J. Lipid Res., 50, 2270-2277.
[Chen 2013] Chen, Y.; Yurek, D.A.; Yu, L.; Wang, H.; Ehsani, M.E.; Qian, Y.W.; Konrad, R.J.; Jiang, X.C.; Kuo, M.S.; Cao, G.; Wang, J. Development of a quantitative biochemical and cellular sphingomyelin synthase assay using mass spectrometry (2013), Anal. Biochem., 438, 61-66.
[Kidani 2012] Kidani, Y.; Ohshima, K.; Sakai, H.; Kohno, T.; Baba, A.; Hattori, M. Differential localization of sphingomyelin synthase isoforms in neurons regulates sphingomyelin cluster formation (2012), Biochem. Biophys. Res. Commun., 417, 1014-1017.
[Burns 2013] Burns, T.A.; Subathra, M.; Signorelli, P.; Choi, Y.; Yang, X.; Wang, Y.; Villani, M.; Bhalla, K.; Zhou, D.; Luberto, C. Sphingomyelin synthase 1 activity is regulated by the BCR-ABL oncogene (2013), J. Lipid Res., 54, 794-805.
[Zhao 2012] Zhao, Y.R.; Dong, J.B.; Li, Y.; Wu, M.P. Sphingomyelin synthase 2 over-expression induces expression of aortic inflammatory biomarkers and decreases circulating EPCs in ApoE KO mice (2012), Life Sci., 90, 867-873.
[Asano 2012] Asano, S.; Kitatani, K.; Taniguchi, M.; Hashimoto, M.; Zama, K.; Mitsutake, S.; Igarashi, Y.; Takeya, H.; Kigawa, J.; Hayashi, A.; Umehara, H.; Okazaki, T. Regulation of cell migration by sphingomyelin synthases: sphingomyelin in lipid rafts decreases responsiveness to signaling by the CXCL12/CXCR4 pathway (2012), Mol. Cell. Biol., 32, 3242-3252.
[Yeang 2011] Yeang, C.; Ding, T.; Chirico, W.J.; Jiang, X.C. Subcellular targeting domains of sphingomyelin synthase 1 and 2 (2011), Nutr. Metab., 8, 89.
[Qureshi 2010] Qureshi, A.; Subathra, M.; Grey, A.; Schey, K.; Del Poeta, M.; Luberto, C. Role of sphingomyelin synthase in controlling the antimicrobial activity of neutrophils against Cryptococcus neoformans (2010), PLoS ONE, 5, e15587.
[Subathra 2011] Subathra, M.; Qureshi, A.; Luberto, C. Sphingomyelin synthases regulate protein trafficking and secretion (2011), PLoS ONE, 6, e23644.
[Barcelo-Coblijn 2011] Barcelo-Coblijn, G.; Martin, M.L.; de Almeida, R.F.; Noguera-Salva, M.A.; Marcilla-Etxenike, A.; Guardiola-Serrano, F.; Lueth, A.; Kleuser, B.; Halver, J.E.; Escriba, P.V. Sphingomyelin and sphingomyelin synthase (SMS) in the malignant transformation of glioma cells and in 2-hydroxyoleic acid therapy (2011), Proc. Natl. Acad. Sci. USA, 108, 19569-19574.
[Piotto 2014] Piotto, S.; Concilio, S.; Bianchino, E.; Iannelli, P.; Lopez, D.J.; Teres, S.; Ibarguren, M.; Barcelo-Coblijn, G.; Martin, M.L.; Guardiola-Serrano, F.; Alonso-Sande, M.; Funari, S.S.; Busquets, X.; Escriba, P.V. Differential effect of 2-hydroxyoleic acid enantiomers on protein (sphingomyelin synthase) and lipid (membrane) targets (2014), Biochim. Biophys. Acta, 1838, 1628-1637.
[Sugimoto 2016] Sugimoto, M.; Shimizu, Y.; Zhao, S.; Ukon, N.; Nishijima, K.; Wakabayashi, M.; Yoshioka, T.; Higashino, K.; Numata, Y.; Okuda, T.; Tamaki, N.; Hanamatsu, H.; Igarashi, Y.; Kuge, Y. Characterization of the role of sphingomyelin synthase 2 in glucose metabolism in whole-body and peripheral tissues in mice (2016), Biochim. Biophys. Acta, 1861, 688-702.
[Li 2015] Li, Y.L.; Qi, X.Y.; Jiang, H.; Deng, X.D.; Dong, Y.P.; Ding, T.B.; Zhou, L.; Men, P.; Chu, Y.; Wang, R.X.; Jiang, X.C.; Ye, D.Y. Discovery, synthesis and biological evaluation of 2-(4-(N-phenethylsulfamoyl)phenoxy)acetamides (SAPAs) as novel sphingomyelin synthase 1 inhibitors (2015), Bioorg. Med. Chem., 23, 6173-6184.
[Hu 2013] Hu, S.; Ding, Y.; Song, D.; Chen, Q.; Yan, N. Construction and identification of RNA interference vector of human sphingomyelin synthase (2013), Fudan Univ. J. Med. Sci., 40, 584-588.
[Thomaseth 2013] Thomaseth, C.; Weber, P.; Hamm, T.; Kashima, K.; Radde, N. Modeling sphingomyelin synthase 1 driven reaction at the Golgi apparatus can explain data by inclusion of a positive feedback mechanism (2013), J. Theor. Biol., 337, 174-180.
[Huang 2014] Huang, T.; Li, X.; Hu, S.; Zhao, B.; Chen, P.; Liu, X.; Ye, D.; Cheng, N. Analysis of fluorescent ceramide and sphingomyelin analogs: a novel approach for in vivo monitoring of sphingomyelin synthase activity (2014), Lipids, 49, 1071-1079.
[Hu 2016] Hu, S.; Ding, Y.; Gong, J.; Yan, N. Sphingomyelin synthase 2 affects CD14-associated induction of NF kappaB by lipopolysaccharides in acute lung injury in mice (2016), Mol. Med. Rep., 14, 3301-3306.
[Hsiao 2013] Hsiao, J.H.; Fu, Y.; Hill, A.F.; Halliday, G.M.; Kim, W.S. Elevation in sphingomyelin synthase activity is associated with increases in amyloid-beta peptide generation (2013), PLoS ONE, 8, e74016.
[Deng 2012] Deng, X.; Sun, H.; Gao, X.; Gong, H.; Lu, W.; Chu, Y.; Zhou, L.; Ye., D. Development, validation, and application of a novel method for mammalian sphingomyelin synthase activity measurement (2012), Anal. Lett., 45, 1581-1589 .
[Sakamoto 2017] Sakamoto, H.; Yoshida, T.; Sanaki, T.; Shigaki, S.; Morita, H.; Oyama, M.; Mitsui, M.; Tanaka, Y.; Nakano, T.; Mitsutake, S.; Igarashi, Y.; Takemoto, H. Possible roles of long-chain sphingomyelines and sphingomyelin synthase 2 in mouse macrophage inflammatory response (2017), Biochem. Biophys. Res. Commun., 482, 202-207 .
[Yukawa 2020] Yukawa, T.; Nakahata, T.; Okamoto, R.; Ishichi, Y.; Miyamoto, Y.; Nishimura, S.; Oikawa, T.; Kubo, K.; Adachi, R.; Satomi, Y.; Nakakariya, M.; Amano, N.; Kamaura, M.; Matsunaga, N. Discovery of 1,8-naphthyridin-2-one derivative as a potent and selective sphingomyelin synthase 2 inhibitor (2020), Bioorg. Med. Chem., 28, 115376 .
[Adachi 2017] Adachi, R.; Ogawa, K.; Matsumoto, S.; Satou, T.; Tanaka, Y.; Sakamoto, J.; Nakahata, T.; Okamoto, R.; Kamaura, M.; Kawamoto, T. Discovery and characterization of selective human sphingomyelin synthase 2 inhibitors (2017), Eur. J. Med. Chem., 136, 283-293 .
[Li 2019] Li, Y.; Huang, T.; Lou, B.; Ye, D.; Qi, X.; Li, X.; Hu, S.; Ding, T.; Chen, Y.; Cao, Y.; Mo, M.; Dong, J.; Wei, M.; Chu, Y.; Li, H.; Jiang, X.; Cheng, N.; Zhou, L. Discovery, synthesis and anti-atherosclerotic activities of a novel selective sphingomyelin synthase 2 inhibitor (2019), Eur. J. Med. Chem., 163, 864-882 .
[Zhang 2018] Zhang, P.; Hua, L.; Hou, H.; Du, X.; He, Z.; Liu, M.; Hu, X.; Yan, N. Sphingomyelin synthase 2 promotes H2O2-induced endothelial dysfunction by activating the Wnt/beta-catenin signaling pathway (2018), Int. J. Mol. Med., 42, 3344-3354 .
[Gong 2016] Gong, H.; Zhou, L.; Ye, D.; Gao, X.; Li, Y.; Qi, X.; Chu, Y. Novel dual inhibitors of secretory phospholipase A2 and sphingomyelin synthase Design, synthesis and evaluation (2016), Lett. Drug Des. Discov., 13, 1025-1032 .
[Li 2020] Li, X.; Luo, T.; Li, H.; Yan, N. Sphingomyelin synthase 2 participate in the regulation of sperm motility and apoptosis (2020), Molecules, 25, 4231 .
[Wittmann 2016] Wittmann, A.; Grimm, M.O.; Scherthan, H.; Horsch, M.; Beckers, J.; Fuchs, H.; Gailus-Durner, V.; Hrabe de Angelis, M.; Ford, S.J.; Burton, N.C.; Razansky, D.; Truembach, D.; Aichler, M.; Walch, A.K.; Calzada-Wack, J.; Neff, F.; Wurst, W.; Hartmann, T.; Floss, T. Sphingomyelin synthase 1 is essential for male fertility in mice (2016), PLoS ONE, 11, e0164298 .